Pathway figure: Wnt/Beta-catenin signaling participates in HFD-induced depot-specific hypertrophy and hyperplasia
Paper: Wnt/β-Catenin Signaling and Obesity. Na Chen, et al. Front Physiol. 2018;9:792. PMC6056730, FIGURE 3
Possible Homo sapiens genes, matched automatically to the figure's text: CTNNB1, WNT9B, WNT5A, WNT8A, WNT6, WNT7A, CASP14, WNT4, WNT8B, WNT10B, WNT7B, WNT3A, WNT1, WNT10A, WNT5B, WNT16, WNT2B, WNT9A, WNT2, WNT3, WNT11

Caption: Wnt/β-catenin signaling participates in HFD-induced depot-specific hypertrophy and hyperplasia. In response to HFD stimulation, vWAT (including eWAT) adipocyte precursors are first activated by Wnt/β-catenin signaling, leading to their rapid and transient burst of proliferation “overproliferation.” Then adipocyte precursors stop “overproliferation”, remain quiescent, and wait for another signal to reactivate. Meanwhile, the PDGFRα pathway is activated, inhibits “overproliferated” adipocyte precursor adipogenesis (possibly) via suppressing Wnt/β-catenin signaling, then triggers hypertrophy of existing mature adipocytes. Hypertrophied adipocytes may secrete some adipokines to promote the subsequent lipid filling of these activated APs. However, in sWAT (including iWAT), HFD stimulation activates Wnt/β-catenin signaling to promote SWAT mature adipocytes hypertrophy. As hypertrophied adipocytes reach their maximal size and secrete adipokines or emit other signals, adipocyte precursors are then induced to “overproliferation” and new adipocytes will form to meet the demand of increasing lipid storage.
